# CcmR regulon

Organism: Synechococcus sp. PCC 7002
Source: RegPrecise 3
Regulator type: Transcription factor
Regulation mode: repressor
Size: 18 genes in 5 operons
Method: comparative genomics reconstruction; positions are relative to the first gene's start codon

Regulated operons:
- porB. Site: ATAGTCGAAAGACTAT at -294 (score 4.4). Genes: porB (SYNPCC7002_G0011): Low-CO2 inducible, outer membrane bicarbonate porin.
- sbtA. Site: ATAGAGCTAAATCTAT at -134 (score 4.9). Genes: sbtA (SYNPCC7002_A0470): High-affinity, low-flux sodium dependent bicarbonate transporter.
- bicA-nhaS-mnhC-mnhD-mnhD-mnhE-mnhF-mnhG-slr2011-mnhB. Site: ATAGATATTAAACTAT at -123 (score 5.2). Genes: bicA (SYNPCC7002_A2371): Bicarbonate transporter; nhaS (SYNPCC7002_A2372): Predicted sodium/hydrogen exchanger; mnhC (SYNPCC7002_A2373): Na/H antiporter, subunit C; mnhD (SYNPCC7002_A2374): Na/H antiporter, subunit D; mnhD (SYNPCC7002_A2375): Na/H antiporter, subunit D; mnhE (SYNPCC7002_A2376): Predicted Na/H antiporter, subunit E; mnhF (SYNPCC7002_A2377): Na/H antiporter, subunit F; mnhG (SYNPCC7002_A2378): Na/H antiporter, subunit G; slr2011 (SYNPCC7002_A2379): Predicted subunit of the Na/H antiporter; mnhB (SYNPCC7002_A2380): Na/H antiporter, subunit B.
- sbtB. Sites: ATAGACTTAAAGATAT at -131 (score 4.6); ATAGAGTCTTGTCTTT at -99 (score 4.2). Genes: sbtB (SYNPCC7002_A0472): Predicted membrane protein.
- ccmR-ndhF3-ndhD3-cupA-cupS. Site: ATTGACTCTAGTCTAT at -63 (score 5). Genes: ccmR (SYNPCC7002_A0171): Carbon assimilation transcriptional regulator, LysR family; ndhF3 (SYNPCC7002_A0172): NADH dehydrogenase subunit F; ndhD3 (SYNPCC7002_A0173): NADH dehydrogenase subunit D; cupA (SYNPCC7002_A0174): CO2 uptake protein; cupS (SYNPCC7002_A0175): CO2 uptake transporter, small subunit.

Biological process: Carbon dioxide fixation
Regulator family: LysR
Regulator locus tag: SYNPCC7002_A0171
Regulog: CcmR - Cyanobacteria
